# GlmR regulon

Organism: Shewanella sp W3-18-1
Source: RegPrecise 3
Regulator type: Transcription factor
Regulation mode: repressor
Size: 2 genes in 1 operons
Method: comparative genomics reconstruction; positions are relative to the first gene's start codon

Regulated operons:
Operon glmR-glmS
  Site: ATCTTTCGAATCGAAACTT at -33 (score 6.6)
  glmR (Sputw3181_4049): Transcriptional regulator of glmS gene, DeoR family
  glmS (Sputw3181_4048): Glucosamine--fructose-6-phosphate aminotransferase [isomerizing] (EC 2.6.1.16)

Biological process: Lipopolysaccharide biosynthesis
Effector: Glucosamine-6-phosphate
Regulator family: DeoR
Regulator locus tag: Sputw3181_4049
Regulog: GlmR - Shewanellaceae
